Text mining of the figure suggests these Homo sapiens genes: TAP1, TAP2, HLA-A, CALR, HLA-B, EPIC1, HLA-C, TRIM71, EZH2, ERAP2, ERAP1

Caption: Regulatory mechanisms of lncRNAs in cancer cell antigen presentation. The lncRNA LINK-A supports the interaction between inhibitory GPCR and PIP3 pathways, leading to downregulation of cAMP and consequent inhibition of PKA-mediated TRIM71 phosphorylation. As a result, LINK-A promotes K48-polyubiquitination-mediated degradation of the PLC components including tapasin, TAP1, TAP2, and CALR, constituting a resistance strategy for immunological cancer escape. The linRNA EPIC1 causes the epigenetic silencing of antigen presentation genes (e.g., HLA-A, HLA-B, HLA-C) and antigen processing genes (e.g., ERAP1/2, TAP1/2 and tapasin) through interaction with EZH2. These lncRNAs promotes cancer resistance to immunotherapy. TCR, T cell receptor; MHC-I, major histocompatibility complex class I; GPCR, G-protein-coupled receptor; PIP3, phosphatidylinositol- (3,4,5)-triphosphate; cAMP, cyclic adenosine monophosphate; PKA, protein kinase A; TRIM71, tripartite motif-containing 71; TAP1, transporter associated with antigen processing 1; TAP2, transporter associated with antigen processing 2; CALR, calreticulin; PLC, peptide-loading complex; HLA-A, human leukocyte antigen A; HLA-B, human leukocyte antigen B; HLA-C, human leukocyte antigen C; ERAP1/2, endoplasmic reticulum aminopeptidase 1/2; EZH2, zeste homolog 2.
Paper: Noncoding RNAs as an emerging resistance mechanism to immunotherapies in cancer: basic evidence and therapeutic implications. Man Wang, et al. Front Immunol. 2023;14(8):1268745. PMC10520974, F4
Pathway figure: Regulatory mechanisms of lncRNAs in cancer cell antigen presentation
